MNXR119977: maackiain reductase

Reaction: 7,2'-dihydroxy-4',5'-methylenedioxyisoflavan + NADP(+) = H(+) + (-)-maackiain + NADPH
Mass and charge balanced.
Compounds:
- 7,2'-dihydroxy-4',5'-methylenedioxyisoflavan (MNXM147872; metacycM:CPD-17502), C16H14O5, charge 0, SMILES OC1=CC=C2C[C@H](C3=C(O)C=C4OCOC4=C3)COC2=C1
- NADP(+) (MNXM5; chebi:58349), C21H25N7O17P3, charge -3, SMILES NC(=O)C1=CC=C[N+]([C@@H]2O[C@H](COP(=O)([O-])OP(=O)([O-])OC[C@H]3O[C@@H](N4C=NC5=C4N=CN=C5N)[C@H](OP(=O)([O-])[O-])[C@@H]3O)[C@@H](O)[C@H]2O)=C1
- H(+) (MNXM1; mnx:PROTON), H, charge 1, SMILES [H+]
- (-)-maackiain (MNXM734438; chebi:99), C16H12O5, charge 0, SMILES OC1=CC2=C(C=C1)[C@@H]1OC3=CC4=C(C=C3[C@@H]1CO2)OCO4
- NADPH (MNXM738702; chebi:57783), C21H26N7O17P3, charge -4, SMILES NC(=O)C1=CN([C@@H]2O[C@H](COP(=O)([O-])OP(=O)([O-])OC[C@H]3O[C@@H](N4C=NC5=C4N=CN=C5N)[C@H](OP(=O)([O-])[O-])[C@@H]3O)[C@@H](O)[C@H]2O)C=CC1
EC numbers: 1.1.1

The same reaction in each source database:
- MetaCyc RXN-16256 (maackiain reductase): (-)-maackiain + NADPH + H+ => 7,2'-dihydroxy-4',5'-methylenedioxyisoflavan + NADP+
- ModelSEED rxn41156 (maackiain reductase): NADPH + H+ + (-)-Maackiain = NADP + 7,2'-dihydroxy-4',5'-methylenedioxyisoflavan
